Transport systems of one family in the Transporter Classification Database (β-Barrel Porins).

Putative porin-2 of 270 aas and 15 predicted β-strands (Rada et al. 2011).
Example: Porin-2 of Trichomonas vaginalis
Protein: A2EKF2 - Uncharacterized protein - Trichomonas vaginalis

Putative porin-2 of 275 aas and 14 predicted β-strands.
Example: Porin-2 of Tritrichomonas foetus
Protein: OHT06275.1 - hypothetical protein TRFO_25682 - Tritrichomonas foetus

Together, these records describe The Putative Trichomonas Porin-2 (T-Porin-2) Family (TC 1.B.91).